Clarithromycin Action Pathway (SMP0000248, PW000346)

Organism: Homo sapiens
Category: Metabolite Pathway / Drug Action

Summary:
Clarithromycin, is a macrolide antibiotic. It is used to treat many bacterial infections, from sinusitis to AIDS-related infections, and can be used along with anti-ulcer medications to treat stomach ulcers. The way this antibiotic works is by halting bacteria growth. It stops bacteria growth by binding to 50S ribosomal subunits or the 70S ribosome located on the bacteria, inhibits the movement of aminoacyl transfer-RNA and makes sure that the elongation of peptide chain does not occur. This ensures that RNA-mediated bacterial protein creation is blocked. This drug also blocks the isoenzyme CYP3A4, found in the liver, and P-glycoprotein.

Steps:
1. Adenosine triphosphate => Adenosine monophosphate + Pyrophosphate

Regulation:
Inhibition (-): Clarithromycin [Cytoplasm]; Bacterial Ribosome (rplS) [Cytoplasm]; Clarithromycin inhibits Bacterial ribosome

Linked pathways:
Clarithromycin inhibits Bacterial ribosome

Proteins:
Bacterial Ribosome (rplS, P0A7K6)

Metabolites:
Adenosine monophosphate; Adenosine triphosphate; Clarithromycin; Pyrophosphate

References:
PMID 18486039, PMID 11012550